A pathway in Rattus norvegicus.

Steps of the pathway (the order is not curated; it follows the arrows of the diagram):
1. Fatty Acids leads to Acyl-CoA (catalysed by (Acsl1, Acsl3, Acsl4))
2. Glycerol leads to Glycerol-3-P (catalysed by Gk)
3. Glycerol-3-P leads to DHA-P (catalysed by (Gpd1, Gpd2))
4. Glycerol-3-P leads to LysoPhosphatidic Acid (catalysed by Gpat2)
5. DHA-P leads to Glycerol-3-P (catalysed by (Gpd1, Gpd2))
6. LysoPhosphatidic Acid leads to Phosphatidic Acid (catalysed by (Agpat3, Agpat1, Agpat4, Agpat2, Agpat5))
7. Phosphatidic Acid leads to DAG (catalysed by (Lpin1, Lpin2, Lpin3))
8. DAG leads to Triglycerides [vesicle] (catalysed by (Dgat1, Dgat2))
9. Triglycerides [vesicle] leads to DAG (catalysed by (Pnpla2, Lipa))
10. Cholesterol Esters [vesicle] leads to Cholesterol (catalysed by Lipa)
11. Cholesterol leads to Cholesterol Esters [vesicle] (catalysed by (Soat1, Soat2))

Also drawn, without a connecting line: Lipid Droplet Structural Proteins (Plin2, Aup1, Bscl2, Fitm2)

Gene products (25): Plin2, Aup1, Acsl1, Bscl2, Fitm2, Acsl3, Acsl4, Pnpla2, Dgat1, Dgat2, Soat1, Soat2, Lipa, Gk, Gpat2, Agpat3, Agpat1, Agpat4, Agpat2, Agpat5, Lpin1, Lpin2, Lpin3, Gpd1, Gpd2

Small molecules: Fatty Acids (CHEBI:35366), DAG, Acyl-CoA (CHEBI:58342), Cholesterol (HMDB0000067), Phosphatidic Acid (CHEBI:16337), Glycerol (HMDB0000131), Triglycerides (CHEBI:17855), Cholesterol Esters (CHEBI:17002), LysoPhosphatidic Acid, Glycerol-3-P (HMDB0000126), DHA-P (HMDB0001473)

Pathway name: Lipid droplet metabolism
Organism: Rattus norvegicus. WikiPathways WP3901.
Classified as: lipid metabolism disorder; lipid metabolic pathway; neutral lipid storage disease

Lipid droplets are cytosolic organelles present in nearly all cell types. Initially they were considered only as inert lipid-storage sites, but now they are recognized to be involved in other functions and even associated with liver and kidney disease. Still, the mechanisms for lipid accumulation into the lipid droplet are not totally understood. Even though the lipid and protein composition of the lipid droplets is highly dynamic, triglycerides and cholesterol esters are the main components of them. This pathway features the basic enzymatic steps necessary to esterify glycerol and cholesterol.

Diagram labels: Fatty Acids Activation
References:
- Pol A et al. (2014) Review: biogenesis of the multifunctional lipid droplet: lipids, proteins, and sites. J Cell Biol. PMID 24590170